Reaction: 2-dehydro-3-deoxy-D-gluconate (MNXM440) [side 1] = 2-dehydro-3-deoxy-D-gluconate (MNXM440) [side 2]
Mass and charge balanced. Transport between compartments.

The same reaction in each source database:
- BiGG: 2-Dehydro-3-deoxy-D-gluconate [periplasm] = 2-Dehydro-3-deoxy-D-gluconate [extracellular]
- BiGG: 2-Dehydro-3-deoxy-D-gluconate [model boundary] = 2-Dehydro-3-deoxy-D-gluconate [extracellular]
- ModelSEED: 2-keto-3-deoxygluconate [inside] = 2-keto-3-deoxygluconate [outside]
- VMH: 2-Dehydro-3-deoxy-D-gluconate [extracellular] => 2-Dehydro-3-deoxy-D-gluconate [periplasm]

Names: 2-dehydro-3-deoxy-D-gluconate transport via diffusion (extracellular to periplasm); 2-Dehydro-3-deoxy-D-gluconate exchange; 2-dehydro-3-deoxy-D-gluconate transport via diffusion; DDGLCNtex

Source identifiers: BiGG DDGLCNtex, BiGG EX_2ddglcn_e, ModelSEED rxn08320, VMH 2DDGLCNtex
MetaNetX MNXR138208
